Succinate dehydrogenase iron-sulfur subunit (sdhB, b0724, UniProt P07014)

Organism: Escherichia coli K-12 MG1655
EC: 1.3.5.1
Location: Cell inner membrane; Peripheral membrane protein
General function: Involved in electron carrier activity
Specific function: Two distinct, membrane-bound, FAD-containing enzymes are responsible for the catalysis of fumarate and succinate interconversion; the fumarate reductase is used in anaerobic growth, and the succinate dehydrogenase is used in aerobic growth

Reactions:
Succinic acid + Acceptor <=> Fumaric acid + Reduced acceptor
Succinic acid + Ubiquinone-8 => Fumaric acid + Ubiquinol 8 + Ubiquinol-8
Succinic acid + Coenzyme Q9 => Fumaric acid + Ubiquinol-9
Ubiquinone-0 + Succinic acid => Ubiquinol-0 + Fumaric acid

Metabolites:
FAD; FADH2; Fumaric acid; Hydroquinone; Quinone; Succinic acid; Ubiquinol-1; Ubiquinol-10; Ubiquinol-2; Ubiquinol-3; Ubiquinol-4; Ubiquinol-5; Ubiquinol-6; Ubiquinol-7; Ubiquinol-8; Ubiquinol-9; Ubiquinone-0; Ubiquinone-1; Ubiquinone-10; Ubiquinone-2; Ubiquinone-3; Ubiquinone-4; Ubiquinone-5; Ubiquinone-6; Ubiquinone-7; Ubiquinone-8

Gene Ontology:
Function: binding; catalytic activity; electron carrier activity; iron-sulfur cluster binding; metal cluster binding; oxidoreductase activity
Process: acetyl-CoA catabolic process; acetyl-CoA metabolic process; cellular metabolic process; coenzyme metabolic process; cofactor metabolic process; metabolic process; oxidation reduction; tricarboxylic acid cycle

References:
PMID 9278503, PMID 6388571, PMID 6376123, PMID 16738553, PMID 16407191, PMID 9298646, PMID 8905232, PMID 19710024, PMID 16079137, PMID 12560550